CCND3 (Homo sapiens): relations recorded in PhosphoSitePlus

CCND3 has its phosphorylation controlled by GSK3B [PMID 15252116, 15326477, 16331257, 22115753, 22617229, 22885699 and 2 more]; MAPK11 [PMID 15252116, 15326477, 16331257, 22115753, 22617229, 22885699 and 2 more]; MAPK12 [PMID 15252116, 15326477, 16331257, 22115753, 22617229, 22885699 and 2 more]; MAPK13 [PMID 15252116, 15326477, 16331257, 22115753, 22617229, 22885699 and 2 more].